Organism: Ureaplasma parvum serovar 3 (strain ATCC 700970)

Sub-pathway: D-glyceraldehyde 3-phosphate and glycerone phosphate from D-glucose
Step 3 of 4: Probable ATP-dependent 6-phosphofructokinase, gene pfkA (UU185), UniProt Q9PQV8, EC 2.7.1.11
  beta-D-fructose 6-phosphate + ATP = beta-D-fructose 1,6-bisphosphate + ADP + H(+) [RHEA:16109]
  Cofactors: Mg(2+)
  Location: Cytoplasm
  Function: Catalyzes the phosphorylation of D-fructose 6-phosphate to fructose 1,6-bisphosphate by ATP, the first committing step of glycolysis.
  Evidence for the pathway: by similarity
Step 4 of 4: Fructose-bisphosphate aldolase, gene fba (UU596), UniProt Q9PPP3, EC 4.1.2.13
  beta-D-fructose 1,6-bisphosphate = D-glyceraldehyde 3-phosphate + dihydroxyacetone phosphate [RHEA:14729]
  Cofactors: Zn(2+)
  Function: Catalyzes the aldol condensation of dihydroxyacetone phosphate (DHAP or glycerone-phosphate) with glyceraldehyde 3-phosphate (G3P) to form fructose 1,6-bisphosphate (FBP) in gluconeogenesis and the reverse reaction in glycolysis.

Sub-pathway: D-glyceraldehyde 3-phosphate from glycerone phosphate
Step 1 of 1: Triosephosphate isomerase, gene tpiA (UU181), UniProt Q9PQW2, EC 5.3.1.1
  D-glyceraldehyde 3-phosphate = dihydroxyacetone phosphate [RHEA:18585]
  Location: Cytoplasm
  Function: Involved in the gluconeogenesis. Catalyzes stereospecifically the conversion of dihydroxyacetone phosphate (DHAP) to D-glyceraldehyde-3-phosphate (G3P).
  Evidence for the pathway: by sequence model

Sub-pathway: pyruvate from D-glyceraldehyde 3-phosphate
Step 2 of 5: Phosphoglycerate kinase, gene pgk (UU279), UniProt Q9PQL2, EC 2.7.2.3
  (2R)-3-phosphoglycerate + ATP = (2R)-3-phospho-glyceroyl phosphate + ADP [RHEA:14801]
  Location: Cytoplasm
Step 3 of 5: 2,3-bisphosphoglycerate-independent phosphoglycerate mutase, gene gpmI (UU182), UniProt Q9PQW1, EC 5.4.2.12
  (2R)-2-phosphoglycerate = (2R)-3-phosphoglycerate [RHEA:15901]
  Cofactors: Mn(2+)
  Evidence for the pathway: by sequence model
Step 4 of 5: Enolase, gene eno (UU184), UniProt Q9PQV9, EC 4.2.1.11
  (2R)-2-phosphoglycerate = phosphoenolpyruvate + H2O [RHEA:10164]
  Cofactors: Mg(2+)
  Location: Cytoplasm. Secreted. Cell surface
  Evidence for the pathway: by sequence model

Pathway: glycolysis (carbohydrate degradation) in Ureaplasma parvum serovar 3 (strain ATCC 700970).
